Organism: Homo sapiens
Source: DisGeNet, disease

Members (7):
ABCB11, AP1S1, ATP8B1, EGR1, MAF, MAFG, TJP2

Category: Intrahepatic Cholestasis